Heme O biosynthesis in Corynebacterium efficiens (strain DSM 44549 / YS-314 / AJ 12310 / JCM 11189 / NBRC 100395)

Class: Porphyrin-containing compound metabolism

Sub-pathway: heme O from protoheme
Step 1 of 1: Protoheme IX farnesyltransferase, gene ctaB (CE1693), UniProt Q8FT77, EC 2.5.1.141
  heme b + (2E,6E)-farnesyl diphosphate + H2O = Fe(II)-heme o + diphosphate [RHEA:28070]
  Location: Cell membrane; Multi-pass membrane protein
  Function: Converts heme B (protoheme IX) to heme O by substitution of the vinyl group on carbon 2 of heme B porphyrin ring with a hydroxyethyl farnesyl side group.
  Evidence for the pathway: by sequence model
